hsa-miR-6881-3p
Mus musculus, miRTarBase

Content: experimentally tested microRNA to target interactions; genes are those of the organism named

Weak evidence from HITS-CLIP聽, PMID 24038734 (1):
Klf6
